Possible Homo sapiens genes, matched automatically to the figure's text: ATM, ATR, CDK4, MDM2, AREG, CXCR2, CDK2, H2AX, HMGB1

Caption: Inducing factors, phenotypes, and biomarkers of cellular senescence. Ⅰ. Cellular senescence can be induced by various factors, including endogenous factors (highlighted in blue, e.g., telomere shortening, DNA damage, oxidative stress, and oncogene activation) and exogenous factors (highlighted in pink, e.g., radiation therapy and chemotherapy). Ⅱ. Upon entering the senescent state, cells undergo various phenotypic changes, including 1) cell cycle arrest. DNA damage activates ATM/ATR and p53, inducing the expression of the CDKI p21CIP1; simultaneously, the INK4a/ARF locus derepresses and induces the expression of CDK4/6 inhibitor p16INK4a and MDM2 inhibitor ARF; p53 is activated by inhibiting MDM2; and p16INK4a and p21CIP1 maintain low phosphorylation of retinoblastoma protein RB (the brown intensity for the level of phosphorylation] and bind to E2F to suppress its transcriptional activity; 2) SASP (including pro-inflammatory cytokines, chemokines, growth factors, proteases, hemostatic factors, ceramides, bradykinin, extracellular matrix components, and DAMPs). Pro-inflammatory cytokines (e.g., IL-6 and IL-8) can recruit immune cells to sites of senescent cell accumulation, facilitating immune surveillance and clearance of damaged cells; chemokines (e.g., CXCR2) attract cancer-associated macrophages and promote epithelial–mesenchymal transition, thereby driving cancer progression and metastasis; and growth factors (e.g., AREG and IGFBPs) can influence cell proliferation and survival. 3) Morphological changes. These changes are driven by the mTORC1 intracellular signaling pathway and characterized as an increased cell volume and an irregular shape, which ultimately impact cell migration and adhesiveness; 4) Metabolic reprogramming. In SNCs, the upregulation of caveolin-1 elevates the plasma membrane cholesterol level and regulates p53 activity along with its associated signaling pathways; the loss of Lamin B1 results in compromised nuclear integrity, accompanied by a decrease in the mitochondrial membrane potential and an increase in the lysosomal activity; ultimately, metabolic reprogramming leads to a constellation of features characterized by mitochondrial dysfunction, enhanced glycolysis, reduced oxidative phosphorylation, and a disrupted NAD+/NADH balance; and 5) altered apoptosis signaling pathways in senescence-associated nuclear changes including the transcriptional upregulation of BCL-XL (BCL2L1) and BCL-W (BCL2L2) during senescence. These upregulated proteins sequester pro-apoptotic BH3-domain-containing proteins to inhibit mitochondrial outer membrane permeabilization and apoptosis; the nuclear localization of FOXO4 suppresses oxidative stress-induced apoptosis; collectively, these changes confer a marked resistance to programmed cell death. Ⅲ. Biomarkers for cellular senescence, including senescence biological markers, cell cycle arrest markers, mitochondrial dysfunction markers, DNA damage markers, and extracellular secretory biomarkers. Rat sarcoma virus (RAS), ataxia-telangiectasia mutated (ATM), ATM and rad3-related (ATR), tumor protein p53 (p53), cyclin-dependent kinase inhibitor 1A (p21), cyclin-dependent kinase (CDK), alternative reading frame (ARF), mouse double minute 2 (MDM2), cyclin-dependent kinase inhibitor 2A (p16INK4a), retinoblastoma protein (RB), E2 factor (E2F), phospho-retinoblastoma protein (pRB), senescent cells (SNCs), interleukin (IL), C–X–C motif chemokine receptor 2 (CXCR2), epithelial–mesenchymal transition (EMT), amphiregulin (AREG), insulin-like growth factor-binding proteins (IGFBPs), damage-associated molecular patterns (DAMPs), mechanistic target of rapamycin complex 1 (mTORC1), adenosine triphosphate (ATP), oxidative phosphorylation (OXPHOS), tricarboxylic acid cycle (TCA), B-cell lymphoma (BCL), forkhead box protein O4 (FOXO4), senescence-associated β-galactosidase (SA-β-Gal), gamma-H2A histone family member X (γ-H2AX), high mobility group box 1 (HMGB1). Created with BioRender.com
Paper: Advanced drug delivery platforms targeting cellular senescence: A promising strategy for cancer therapy. Xue Zhang, et al. Acta Pharm Sin B. 2026 Jun;16(6). PMC13304709, F2
Pathway figure: Inducing factors, phenotypes, and biomarkers of cellular senescence
